Compound: Bromo-isophosphoramide mustard
KEGG compound C21578
Also called: Bromo-IPM; Br-IPM

[Properties]
  Formula: C4H11Br2N2O2P
  Exact mass: 307.8925
  Mol weight: 309.92

[Classification]
  Prodrugs [br08324.html]

[Cross-references]
  PubChem: 340076559
